Curated lipid reactions of one Homo sapiens enzyme (SwissLipids):

- H2O + N-hexadecanoyl ethanolamine => hexadecanoate + ethanolamine [RHEA:45065]
- H2O + N-tetradecanoylethanolamine => tetradecanoate + ethanolamine [RHEA:45453]

Together, these records describe NAAA (N-acylethanolamine-hydrolyzing acid amidase, Q02083), Homo sapiens.